NOG (Homo sapiens): relations recorded in Comparative Toxicogenomics Database (part 5 of 5)
Pathway Commons computed the links between genes from records about chemicals. Many just mean that two genes share a chemical or a treatment in the cited papers.

NOG controls expression of SPINK1 [PMID 27188386]; SPINK2 [PMID 27188386]; SPINT1 [PMID 27188386]; SPIRE1 [PMID 27188386]; SPMIP5 [PMID 27188386]; SPMIP6 [PMID 27188386]; SPMIP8 [PMID 27188386]; SPMIP9 [PMID 27188386]; SPOCK1 [PMID 27188386]; SPOCK3 [PMID 27188386]; SPON1 [PMID 27188386]; SPON2 [PMID 27188386]; SPOP [PMID 27188386]; SPOUT1 [PMID 27188386]; SPP1 [PMID 27188386]; SPPL2A [PMID 27188386]; SPRED1 [PMID 27188386]; SPRED2 [PMID 27188386]; SPRY1 [PMID 27188386]; SPRY4 [PMID 27188386]; SPRYD7 [PMID 27188386]; SPSB4 [PMID 27188386]; SPTLC2 [PMID 27188386]; SPTLC3 [PMID 27188386]; SPTSSB [PMID 27188386].
NOG controls expression of SPX [PMID 27188386]; SQLE [PMID 27188386]; SQOR [PMID 27188386]; SQSTM1 [PMID 27188386]; SRC [PMID 27188386]; SRCIN1 [PMID 27188386]; SREBF1 [PMID 27188386]; SREBF2 [PMID 27188386]; SREK1 [PMID 27188386]; SREK1IP1 [PMID 27188386]; SRGAP1 [PMID 27188386]; SRGAP2 [PMID 27188386]; SRGAP3 [PMID 27188386]; SRPX [PMID 27188386]; SRPX2 [PMID 27188386]; SRRM4 [PMID 27188386]; SRSF11 [PMID 27188386]; SRSF12 [PMID 27188386]; SRSF3 [PMID 27188386]; SRSF4 [PMID 27188386]; SRSF5 [PMID 27188386]; SRSF6 [PMID 27188386]; SRSF7 [PMID 27188386]; SRXN1 [PMID 27188386]; SS18 [PMID 27188386].
NOG controls expression of SS18L2 [PMID 27188386]; SSBP2 [PMID 27188386]; SSPN [PMID 27188386]; SSR1 [PMID 27188386]; SST [PMID 27188386]; SSTR2 [PMID 27188386]; SSU72 [PMID 27188386]; SSUH2 [PMID 27188386]; SSX1 [PMID 27188386]; SSX2IP [PMID 27188386]; ST14 [PMID 27188386]; ST20-AS1 [PMID 27188386]; ST3GAL1 [PMID 27188386]; ST3GAL3 [PMID 27188386]; ST3GAL6 [PMID 27188386]; ST6GAL1 [PMID 27188386]; ST6GAL2 [PMID 27188386]; ST6GALNAC1 [PMID 27188386]; ST6GALNAC2 [PMID 27188386]; ST6GALNAC3 [PMID 27188386]; ST6GALNAC5 [PMID 27188386]; ST7 [PMID 27188386]; ST7L [PMID 27188386]; ST8SIA1 [PMID 27188386]; ST8SIA2 [PMID 27188386].
NOG controls expression of ST8SIA3 [PMID 27188386]; ST8SIA4 [PMID 27188386]; STAG3 [PMID 27188386]; STAG3L4 [PMID 27188386]; STAM2 [PMID 27188386]; STAMBP [PMID 27188386]; STAMBPL1 [PMID 27188386]; STAP2 [PMID 27188386]; STAR [PMID 27188386]; STARD10 [PMID 27188386]; STAT1 [PMID 27188386]; STAT4 [PMID 27188386]; STAT5A [PMID 27188386]; STAT5B [PMID 27188386]; STAT6 [PMID 27188386]; STAU2 [PMID 27188386]; STC1 [PMID 27188386]; STC2 [PMID 27188386]; STEAP1 [PMID 27188386]; STEAP1B [PMID 27188386]; STEAP2 [PMID 27188386]; STEAP3 [PMID 27188386]; STK17A [PMID 27188386]; STK26 [PMID 27188386]; STK32A [PMID 27188386].
NOG controls expression of STK32C [PMID 27188386]; STK38 [PMID 27188386]; STK39 [PMID 27188386]; STK4 [PMID 27188386]; STMN2 [PMID 27188386]; STN1 [PMID 27188386]; STOM [PMID 27188386]; STOML3 [PMID 27188386]; STON1 [PMID 27188386]; STON2 [PMID 27188386]; STOX1 [PMID 27188386]; STRA6 [PMID 27188386]; STRBP [PMID 27188386]; STRIP2 [PMID 27188386]; STRN [PMID 27188386]; STS [PMID 27188386]; STT3B [PMID 27188386]; STX16 [PMID 27188386]; STX17 [PMID 27188386]; STX3 [PMID 27188386]; STXBP1 [PMID 27188386]; STXBP5 [PMID 27188386]; STXBP5L [PMID 27188386]; STXBP6 [PMID 27188386]; STYK1 [PMID 27188386].
NOG controls expression of STYX [PMID 27188386]; SUCLG1 [PMID 27188386]; SUCLG2 [PMID 27188386]; SUGP2 [PMID 27188386]; SULF1 [PMID 27188386]; SULF2 [PMID 27188386]; SULT1A1 [PMID 27188386]; SULT1A2 [PMID 27188386]; SULT1C2 [PMID 27188386]; SULT1C4 [PMID 27188386]; SUMF1 [PMID 27188386]; SUMO3 [PMID 27188386]; SUPT16H [PMID 27188386]; SUSD2 [PMID 27188386]; SUSD3 [PMID 27188386]; SUSD6 [PMID 27188386]; SUV39H2 [PMID 27188386]; SV2A [PMID 27188386]; SV2C [PMID 27188386]; SVEP1 [PMID 27188386]; SVIL [PMID 27188386]; SVIP [PMID 27188386]; SVOPL [PMID 27188386]; SWAP70 [PMID 27188386]; SYBU [PMID 27188386].
NOG controls expression of SYCE2 [PMID 27188386]; SYDE1 [PMID 27188386]; SYDE2 [PMID 27188386]; SYK [PMID 27188386]; SYN2 [PMID 27188386]; SYNC [PMID 27188386]; SYNCRIP [PMID 27188386]; SYNE1 [PMID 27188386]; SYNE2 [PMID 27188386]; SYNE3 [PMID 27188386]; SYNGAP1 [PMID 27188386]; SYNGR1 [PMID 27188386]; SYNGR3 [PMID 27188386]; SYNJ1 [PMID 27188386]; SYNJ2 [PMID 27188386]; SYNM [PMID 27188386]; SYNPO [PMID 27188386]; SYNPR [PMID 27188386]; SYT1 [PMID 27188386]; SYT11 [PMID 27188386]; SYT13 [PMID 27188386]; SYT14 [PMID 27188386]; SYT17 [PMID 27188386]; SYT2 [PMID 27188386]; SYT4 [PMID 27188386].
NOG controls expression of SYT6 [PMID 27188386]; SYT7 [PMID 27188386]; SYT9 [PMID 27188386]; SYTL2 [PMID 27188386]; SYTL4 [PMID 27188386]; SYTL5 [PMID 27188386]; TAB2 [PMID 27188386]; TAC1 [PMID 27188386]; TAC3 [PMID 27188386]; TACC1 [PMID 27188386]; TACC3 [PMID 27188386]; TACSTD2 [PMID 27188386]; TADA1 [PMID 27188386]; TAF13 [PMID 27188386]; TAF1B [PMID 27188386]; TAF1D [PMID 27188386]; TAF4B [PMID 27188386]; TAF5L [PMID 27188386]; TAF8 [PMID 27188386]; TAF9B [PMID 27188386]; TAFA2 [PMID 27188386]; TAFA4 [PMID 27188386]; TAFA5 [PMID 27188386]; TAGLN [PMID 27188386]; TAGLN2 [PMID 27188386].
NOG controls expression of TAGLN3 [PMID 27188386]; TAL2 [PMID 27188386]; TALDO1 [PMID 27188386]; TANC1 [PMID 27188386]; TANC2 [PMID 27188386]; TAOK1 [PMID 27188386]; TAOK3 [PMID 27188386]; TAP1 [PMID 27188386]; TAPT1 [PMID 27188386]; TAPT1-AS1 [PMID 27188386]; TARDBP [PMID 27188386]; TARS1 [PMID 27188386]; TARS3 [PMID 27188386]; TAS2R14 [PMID 27188386]; TASOR [PMID 27188386]; TASOR2 [PMID 27188386]; TASP1 [PMID 27188386]; TAX1BP3 [PMID 27188386]; TBC1D1 [PMID 27188386]; TBC1D15 [PMID 27188386]; TBC1D2 [PMID 27188386]; TBC1D24 [PMID 27188386]; TBC1D30 [PMID 27188386]; TBC1D31 [PMID 27188386]; TBC1D4 [PMID 27188386].
NOG controls expression of TBC1D8B [PMID 27188386]; TBC1D9 [PMID 27188386]; TBL1X [PMID 27188386]; TBL1XR1 [PMID 27188386]; TBX15 [PMID 27188386]; TBX2 [PMID 27188386]; TBX3 [PMID 27188386]; TC2N [PMID 27188386]; TCAF1 [PMID 27188386]; TCAIM [PMID 27188386]; TCEA2 [PMID 27188386]; TCEAL2 [PMID 27188386]; TCEAL3 [PMID 27188386]; TCEAL7 [PMID 27188386]; TCEAL9 [PMID 27188386]; TCERG1L [PMID 27188386]; TCF15 [PMID 27188386]; TCF19 [PMID 27188386]; TCF24 [PMID 27188386]; TCF25 [PMID 27188386]; TCF3 [PMID 27188386]; TCF4 [PMID 27188386]; TCF7L1 [PMID 27188386]; TCF7L2 [PMID 27188386]; TCFL5 [PMID 27188386].
NOG controls expression of TCIM [PMID 27188386]; TCIRG1 [PMID 27188386]; TCP11L1 [PMID 27188386]; TDH [PMID 27188386]; TDO2 [PMID 27188386]; TDP1 [PMID 27188386]; TDRD12 [PMID 27188386]; TDRD3 [PMID 27188386]; TDRD5 [PMID 27188386]; TDRD6 [PMID 27188386]; TDRKH [PMID 27188386]; TDRP [PMID 27188386]; TEAD2 [PMID 27188386]; TEF [PMID 27188386]; TEKT2 [PMID 27188386]; TENM1 [PMID 27188386]; TENM2 [PMID 27188386]; TENM4 [PMID 27188386]; TENT2 [PMID 27188386]; TENT5A [PMID 27188386]; TENT5B [PMID 27188386]; TENT5C [PMID 27188386]; TERF1 [PMID 27188386]; TES [PMID 27188386]; TESC [PMID 27188386].
NOG controls expression of TESMIN [PMID 27188386]; TET1 [PMID 27188386]; TET2 [PMID 27188386]; TET3 [PMID 27188386]; TEX14 [PMID 27188386]; TEX15 [PMID 27188386]; TEX19 [PMID 27188386]; TEX261 [PMID 27188386]; TEX264 [PMID 27188386]; TEX41 [PMID 27188386]; TEX9 [PMID 27188386]; TFAP2A [PMID 27188386]; TFAP2A-AS1 [PMID 27188386]; TFAP2B [PMID 27188386]; TFAP2C [PMID 27188386]; TFCP2L1 [PMID 27188386]; TFDP2 [PMID 27188386]; TFE3 [PMID 27188386]; TFEB [PMID 27188386]; TFPI [PMID 27188386]; TFPI2 [PMID 27188386]; TFR2 [PMID 27188386]; TFRC [PMID 27188386]; TGFB1I1 [PMID 27188386]; TGFB2 [PMID 27188386].
NOG controls expression of TGFBI [PMID 27188386]; TGIF1 [PMID 27188386]; TGIF2 [PMID 27188386]; TGM2 [PMID 27188386]; THAP1 [PMID 27188386]; THAP2 [PMID 27188386]; THAP9 [PMID 27188386]; THBD [PMID 27188386]; THBS1 [PMID 27188386]; THBS2 [PMID 27188386]; THBS4 [PMID 27188386]; THEM4 [PMID 27188386]; THEMIS2 [PMID 27188386]; THNSL1 [PMID 27188386]; THPO [PMID 27188386]; THRA [PMID 27188386]; THRB [PMID 27188386]; THSD4 [PMID 27188386]; THSD7A [PMID 27188386]; THSD7B [PMID 27188386]; THUMPD3 [PMID 27188386]; THUMPD3-AS1 [PMID 27188386]; THY1 [PMID 27188386]; THYN1 [PMID 27188386]; TIA1 [PMID 27188386].
NOG controls expression of TIFA [PMID 27188386]; TIGAR [PMID 27188386]; TIGD1 [PMID 27188386]; TIGD2 [PMID 27188386]; TIGD4 [PMID 27188386]; TIGD7 [PMID 27188386]; TIMELESS [PMID 27188386]; TIMM10 [PMID 27188386]; TIMM44 [PMID 27188386]; TIMP2 [PMID 27188386]; TIMP3 [PMID 27188386]; TIMP4 [PMID 27188386]; TINCR [PMID 27188386]; TIPIN [PMID 27188386]; TJP1 [PMID 27188386]; TJP2 [PMID 27188386]; TJP3 [PMID 27188386]; TK2 [PMID 27188386]; TKFC [PMID 27188386]; TKT [PMID 27188386]; TKTL1 [PMID 27188386]; TLCD5 [PMID 27188386]; TLE2 [PMID 27188386]; TLE3 [PMID 27188386]; TLE4 [PMID 27188386].
NOG controls expression of TLE5 [PMID 27188386]; TLK1 [PMID 27188386]; TLK2 [PMID 27188386]; TLL2 [PMID 27188386]; TLN2 [PMID 27188386]; TLR3 [PMID 27188386]; TLR4 [PMID 27188386]; TM4SF1 [PMID 27188386]; TM4SF18 [PMID 27188386]; TM6SF1 [PMID 27188386]; TM7SF2 [PMID 27188386]; TM7SF3 [PMID 27188386]; TM9SF3 [PMID 27188386]; TMBIM6 [PMID 27188386]; TMC5 [PMID 27188386]; TMC6 [PMID 27188386]; TMC7 [PMID 27188386]; TMCC1 [PMID 27188386]; TMCC3 [PMID 27188386]; TMCO3 [PMID 27188386]; TMCO4 [PMID 27188386]; TMCO5B [PMID 27188386]; TMCO6 [PMID 27188386]; TMED2 [PMID 27188386]; TMED4 [PMID 27188386].
NOG controls expression of TMED5 [PMID 27188386]; TMED8 [PMID 27188386]; TMEFF2 [PMID 27188386]; TMEM100 [PMID 27188386]; TMEM106B [PMID 27188386]; TMEM106C [PMID 27188386]; TMEM107 [PMID 27188386]; TMEM108 [PMID 27188386]; TMEM117 [PMID 27188386]; TMEM120A [PMID 27188386]; TMEM121B [PMID 27188386]; TMEM125 [PMID 27188386]; TMEM132B [PMID 27188386]; TMEM132D [PMID 27188386]; TMEM132E [PMID 27188386]; TMEM139 [PMID 27188386]; TMEM144 [PMID 27188386]; TMEM150C [PMID 27188386]; TMEM154 [PMID 27188386]; TMEM158 [PMID 27188386]; TMEM161B-DT [PMID 27188386]; TMEM163 [PMID 27188386]; TMEM169 [PMID 27188386]; TMEM17 [PMID 27188386]; TMEM170B [PMID 27188386].
NOG controls expression of TMEM178A [PMID 27188386]; TMEM18 [PMID 27188386]; TMEM182 [PMID 27188386]; TMEM185B [PMID 27188386]; TMEM200B [PMID 27188386]; TMEM200C [PMID 27188386]; TMEM205 [PMID 27188386]; TMEM209 [PMID 27188386]; TMEM220 [PMID 27188386]; TMEM225B [PMID 27188386]; TMEM231 [PMID 27188386]; TMEM237 [PMID 27188386]; TMEM241 [PMID 27188386]; TMEM242 [PMID 27188386]; TMEM243 [PMID 27188386]; TMEM254 [PMID 27188386]; TMEM255A [PMID 27188386]; TMEM267 [PMID 27188386]; TMEM268 [PMID 27188386]; TMEM30A [PMID 27188386]; TMEM30B [PMID 27188386]; TMEM31 [PMID 27188386]; TMEM35A [PMID 27188386]; TMEM37 [PMID 27188386]; TMEM38B [PMID 27188386].
NOG controls expression of TMEM40 [PMID 27188386]; TMEM42 [PMID 27188386]; TMEM44 [PMID 27188386]; TMEM45A [PMID 27188386]; TMEM47 [PMID 27188386]; TMEM52 [PMID 27188386]; TMEM53 [PMID 27188386]; TMEM54 [PMID 27188386]; TMEM62 [PMID 27188386]; TMEM63A [PMID 27188386]; TMEM64 [PMID 27188386]; TMEM71 [PMID 27188386]; TMEM74 [PMID 27188386]; TMEM74B [PMID 27188386]; TMEM88 [PMID 27188386]; TMEM8B [PMID 27188386]; TMEM94 [PMID 27188386]; TMEM98 [PMID 27188386]; TMLHE [PMID 27188386]; TMOD1 [PMID 27188386]; TMOD2 [PMID 27188386]; TMOD3 [PMID 27188386]; TMPO [PMID 27188386]; TMPO-AS1 [PMID 27188386]; TMPRSS11E [PMID 27188386].
NOG controls expression of TMPRSS13 [PMID 27188386]; TMPRSS2 [PMID 27188386]; TMSB15A [PMID 27188386]; TMT1A [PMID 27188386]; TMT1B [PMID 27188386]; TMTC1 [PMID 27188386]; TMTC2 [PMID 27188386]; TMTC3 [PMID 27188386]; TMTC4 [PMID 27188386]; TMX3 [PMID 27188386]; TNC [PMID 27188386]; TNFAIP2 [PMID 27188386]; TNFAIP6 [PMID 27188386]; TNFRSF10A [PMID 27188386]; TNFRSF10B [PMID 27188386]; TNFRSF10C [PMID 27188386]; TNFRSF10D [PMID 27188386]; TNFRSF11A [PMID 27188386]; TNFRSF11B [PMID 27188386]; TNFRSF12A [PMID 27188386]; TNFRSF19 [PMID 27188386]; TNFRSF21 [PMID 27188386]; TNFRSF25 [PMID 27188386]; TNFRSF8 [PMID 27188386]; TNFSF11 [PMID 27188386].
NOG controls expression of TNFSF15 [PMID 27188386]; TNFSF4 [PMID 27188386]; TNFSF9 [PMID 27188386]; TNIK [PMID 27188386]; TNKS [PMID 27188386]; TNKS2 [PMID 27188386]; TNMD [PMID 27188386]; TNN [PMID 27188386]; TNNC1 [PMID 27188386]; TNNC2 [PMID 27188386]; TNNI3 [PMID 27188386]; TNNT1 [PMID 27188386]; TNNT2 [PMID 27188386]; TNPO1 [PMID 27188386]; TNRC18 [PMID 27188386]; TNRC6A [PMID 27188386]; TNRC6B [PMID 27188386]; TNRC6C [PMID 27188386]; TNS1 [PMID 27188386]; TOB1-AS1 [PMID 27188386]; TOLLIP-DT [PMID 27188386]; TOM1L1 [PMID 27188386]; TOMM40L [PMID 27188386]; TOMM5 [PMID 27188386]; TOP1 [PMID 27188386].
NOG controls expression of TOP2A [PMID 27188386]; TOP2B [PMID 27188386]; TOR4A [PMID 27188386]; TOX [PMID 27188386]; TOX2 [PMID 27188386]; TOX3 [PMID 27188386]; TOX4 [PMID 27188386]; TP53I3 [PMID 27188386]; TP53TG1 [PMID 27188386]; TP63 [PMID 27188386]; TPBG [PMID 27188386]; TPCN2 [PMID 27188386]; TPD52 [PMID 27188386]; TPD52L1 [PMID 27188386]; TPI1 [PMID 27188386]; TPK1 [PMID 27188386]; TPM1 [PMID 27188386]; TPM2 [PMID 27188386]; TPM4 [PMID 27188386]; TPP1 [PMID 27188386]; TPR [PMID 27188386]; TPRA1 [PMID 27188386]; TPSG1 [PMID 27188386]; TPST2 [PMID 27188386]; TPT1-AS1 [PMID 27188386].
NOG controls expression of TPTE2P6 [PMID 27188386]; TRA2B [PMID 27188386]; TRABD2A [PMID 27188386]; TRABD2B [PMID 27188386]; TRADD [PMID 27188386]; TRAF3IP2 [PMID 27188386]; TRAF3IP2-AS1 [PMID 27188386]; TRAK2 [PMID 27188386]; TRAM2 [PMID 27188386]; TRAPPC10 [PMID 27188386]; TRAPPC11 [PMID 27188386]; TRAPPC2L [PMID 27188386]; TRAPPC6A [PMID 27188386]; TRBC1 [PMID 27188386]; TRDMT1 [PMID 27188386]; TRERF1 [PMID 27188386]; TREX1 [PMID 27188386]; TRGC1 [PMID 27188386]; TRHDE [PMID 27188386]; TRIB1 [PMID 27188386]; TRIB2 [PMID 27188386]; TRIB3 [PMID 27188386]; TRIL [PMID 27188386]; TRIM14 [PMID 27188386]; TRIM16L [PMID 27188386].
NOG controls expression of TRIM2 [PMID 27188386]; TRIM22 [PMID 27188386]; TRIM23 [PMID 27188386]; TRIM24 [PMID 27188386]; TRIM25 [PMID 27188386]; TRIM33 [PMID 27188386]; TRIM36 [PMID 27188386]; TRIM38 [PMID 27188386]; TRIM5 [PMID 27188386]; TRIM52-AS1 [PMID 27188386]; TRIM59 [PMID 27188386]; TRIM6 [PMID 27188386]; TRIM62 [PMID 27188386]; TRIM69 [PMID 27188386]; TRIM73 [PMID 27188386]; TRIM8 [PMID 27188386]; TRIM9 [PMID 27188386]; TRIML2 [PMID 27188386]; TRIO [PMID 27188386]; TRIP6 [PMID 27188386]; TRMO [PMID 27188386]; TRMT10B [PMID 27188386]; TRMT11 [PMID 27188386]; TRMT1L [PMID 27188386]; TRMT9B [PMID 27188386].
NOG controls expression of TRNP1 [PMID 27188386]; TRO [PMID 27188386]; TROAP [PMID 27188386]; TRPA1 [PMID 27188386]; TRPC4 [PMID 27188386]; TRPC6 [PMID 27188386]; TRPM3 [PMID 27188386]; TRPM4 [PMID 27188386]; TRPM8 [PMID 27188386]; TRPS1 [PMID 27188386]; TRPV1 [PMID 27188386]; TSC2 [PMID 27188386]; TSC22D1 [PMID 27188386]; TSC22D1-AS1 [PMID 27188386]; TSC22D2 [PMID 27188386]; TSFM [PMID 27188386]; TSGA10 [PMID 27188386]; TSHR [PMID 27188386]; TSHZ1 [PMID 27188386]; TSHZ2 [PMID 27188386]; TSHZ3 [PMID 27188386]; TSLP [PMID 27188386]; TSPAN11 [PMID 27188386]; TSPAN12 [PMID 27188386]; TSPAN13 [PMID 27188386].
NOG controls expression of TSPAN18 [PMID 27188386]; TSPAN2 [PMID 27188386]; TSPAN33 [PMID 27188386]; TSPAN4 [PMID 27188386]; TSPAN5 [PMID 27188386]; TSPAN7 [PMID 27188386]; TSPO [PMID 27188386]; TSPOAP1 [PMID 27188386]; TSPOAP1-AS1 [PMID 27188386]; TTBK2 [PMID 27188386]; TTC17 [PMID 27188386]; TTC23 [PMID 27188386]; TTC28 [PMID 27188386]; TTC28-AS1 [PMID 27188386]; TTC29 [PMID 27188386]; TTC3 [PMID 27188386]; TTC31 [PMID 27188386]; TTC32 [PMID 27188386]; TTC39A [PMID 27188386]; TTC39B [PMID 27188386]; TTC39C [PMID 27188386]; TTC5 [PMID 27188386]; TTC7B [PMID 27188386]; TTC9 [PMID 27188386]; TTF1 [PMID 27188386].
NOG controls expression of TTK [PMID 27188386]; TTLL11 [PMID 27188386]; TTLL5 [PMID 27188386]; TTLL6 [PMID 27188386]; TTR [PMID 27188386]; TTYH1 [PMID 27188386]; TTYH2 [PMID 27188386]; TUB [PMID 27188386]; TUBA3FP [PMID 27188386]; TUBB2A [PMID 27188386]; TUBB4A [PMID 27188386]; TUBB6 [PMID 27188386]; TUBGCP3 [PMID 27188386]; TUBGCP6 [PMID 27188386]; TUT4 [PMID 27188386]; TVP23A [PMID 27188386]; TWIST1 [PMID 27188386]; TWIST2 [PMID 27188386]; TXN [PMID 27188386]; TXNDC15 [PMID 27188386]; TXNDC16 [PMID 27188386]; TXNIP [PMID 27188386]; TXNL1 [PMID 27188386]; TXNL4B [PMID 27188386]; TXNRD1 [PMID 27188386].
NOG controls expression of TYMSOS [PMID 27188386]; TYRO3 [PMID 27188386]; TYRP1 [PMID 27188386]; TYSND1 [PMID 27188386]; TYW5 [PMID 27188386]; UACA [PMID 27188386]; UBASH3B [PMID 27188386]; UBE2B [PMID 27188386]; UBE2D3 [PMID 27188386]; UBE2E1 [PMID 27188386]; UBE2E2 [PMID 27188386]; UBE2H [PMID 27188386]; UBE2I [PMID 27188386]; UBE2J1 [PMID 27188386]; UBE2L3 [PMID 27188386]; UBE2L6 [PMID 27188386]; UBE2Q2 [PMID 27188386]; UBE2QL1 [PMID 27188386]; UBE2R2 [PMID 27188386]; UBE2W [PMID 27188386]; UBE3D [PMID 27188386]; UBL3 [PMID 27188386]; UBL7-DT [PMID 27188386]; UBN2 [PMID 27188386]; UBQLN1 [PMID 27188386].
NOG controls expression of UBR5 [PMID 27188386]; UCHL1 [PMID 27188386]; UCHL3 [PMID 27188386]; UCHL5 [PMID 27188386]; UFD1 [PMID 27188386]; UFM1 [PMID 27188386]; UGCG [PMID 27188386]; UGDH [PMID 27188386]; UGGT2 [PMID 27188386]; UGP2 [PMID 27188386]; UGT2B28 [PMID 27188386]; UGT3A1 [PMID 27188386]; UGT8 [PMID 27188386]; UHMK1 [PMID 27188386]; UHRF1 [PMID 27188386]; ULK2 [PMID 27188386]; ULK4 [PMID 27188386]; UMAD1 [PMID 27188386]; UNC119 [PMID 27188386]; UNC5A [PMID 27188386]; UNC5B [PMID 27188386]; UNC5C [PMID 27188386]; UNC5D [PMID 27188386]; UNC79 [PMID 27188386]; UNC80 [PMID 27188386].
NOG controls expression of UNC93A [PMID 27188386]; UNG [PMID 27188386]; UNK [PMID 27188386]; UNKL [PMID 27188386]; UPF3A [PMID 27188386]; UPK1A [PMID 27188386]; UPP1 [PMID 27188386]; UQCC1 [PMID 27188386]; UQCC2 [PMID 27188386]; UQCC6 [PMID 27188386]; UQCR10 [PMID 27188386]; URGCP [PMID 27188386]; URI1 [PMID 27188386]; USE1 [PMID 27188386]; USP11 [PMID 27188386]; USP13 [PMID 27188386]; USP15 [PMID 27188386]; USP18 [PMID 27188386]; USP2 [PMID 27188386]; USP25 [PMID 27188386]; USP28 [PMID 27188386]; USP32P2 [PMID 27188386]; USP34 [PMID 27188386]; USP42 [PMID 27188386]; USP43 [PMID 27188386].
NOG controls expression of USP44 [PMID 27188386]; USP47 [PMID 27188386]; USP48 [PMID 27188386]; USP49 [PMID 27188386]; USP6NL [PMID 27188386]; USP9X [PMID 27188386]; UTF1 [PMID 27188386]; UTP18 [PMID 27188386]; UTP25 [PMID 27188386]; UTRN [PMID 27188386]; VAMP1 [PMID 27188386]; VAMP5 [PMID 27188386]; VAMP7 [PMID 27188386]; VAMP8 [PMID 27188386]; VANGL1 [PMID 27188386]; VAPA [PMID 27188386]; VAPB [PMID 27188386]; VASH1 [PMID 27188386]; VASH2 [PMID 27188386]; VAT1L [PMID 27188386]; VAV3 [PMID 27188386]; VCAM1 [PMID 27188386]; VCAN [PMID 27188386]; VDAC1 [PMID 27188386]; VDR [PMID 27188386].
NOG controls expression of VEGFA [PMID 27188386]; VEGFC [PMID 27188386]; VEGFD [PMID 27188386]; VENTX [PMID 27188386]; VEPH1 [PMID 27188386]; VEZT [PMID 27188386]; VGF [PMID 27188386]; VGLL1 [PMID 27188386]; VGLL3 [PMID 27188386]; VIM [PMID 27188386]; VIRMA [PMID 27188386]; VKORC1 [PMID 27188386]; VLDLR [PMID 27188386]; VMP1 [PMID 27188386]; VOPP1 [PMID 27188386]; VPS13A [PMID 27188386]; VPS13C [PMID 27188386]; VPS37A [PMID 27188386]; VPS37D [PMID 27188386]; VPS50 [PMID 27188386]; VPS52 [PMID 27188386]; VPS53 [PMID 27188386]; VRTN [PMID 27188386]; VSIG10 [PMID 27188386]; VSIG10L [PMID 27188386].
NOG controls expression of VSNL1 [PMID 27188386]; VSX1 [PMID 27188386]; VTCN1 [PMID 27188386]; VTI1A [PMID 27188386]; VTI1B [PMID 27188386]; VWA8 [PMID 27188386]; VWCE [PMID 27188386]; VWDE [PMID 27188386]; VWF [PMID 27188386]; WAC [PMID 27188386]; WARS1 [PMID 27188386]; WASF1 [PMID 27188386]; WASF2 [PMID 27188386]; WASF3 [PMID 27188386]; WASIR2 [PMID 27188386]; WASL [PMID 27188386]; WDFY1 [PMID 27188386]; WDFY3 [PMID 27188386]; WDFY3-AS2 [PMID 27188386]; WDHD1 [PMID 27188386]; WDPCP [PMID 27188386]; WDR1 [PMID 27188386]; WDR17 [PMID 27188386]; WDR27 [PMID 27188386]; WDR33 [PMID 27188386].
NOG controls expression of WDR35 [PMID 27188386]; WDR47 [PMID 27188386]; WDR54 [PMID 27188386]; WDR59 [PMID 27188386]; WDR72 [PMID 27188386]; WDR76 [PMID 27188386]; WDR77 [PMID 27188386]; WDR86 [PMID 27188386]; WDSUB1 [PMID 27188386]; WEE1 [PMID 27188386]; WEE2-AS1 [PMID 27188386]; WFDC2 [PMID 27188386]; WFDC21P [PMID 27188386]; WFIKKN1 [PMID 27188386]; WHAMM [PMID 27188386]; WIF1 [PMID 27188386]; WIPF1 [PMID 27188386]; WIPF2 [PMID 27188386]; WIPF3 [PMID 27188386]; WLS [PMID 27188386]; WNK1 [PMID 27188386]; WNK3 [PMID 27188386]; WNT10B [PMID 27188386]; WNT2 [PMID 27188386]; WNT2B [PMID 27188386].
NOG controls expression of WNT3 [PMID 27188386]; WNT4 [PMID 27188386]; WNT5A [PMID 27188386]; WNT5B [PMID 27188386]; WNT6 [PMID 27188386]; WNT8A [PMID 27188386]; WRNIP1 [PMID 27188386]; WSB1 [PMID 27188386]; WSCD1 [PMID 27188386]; WSCD2 [PMID 27188386]; WWC1 [PMID 27188386]; WWC3 [PMID 27188386]; WWOX [PMID 27188386]; WWTR1 [PMID 27188386]; XAGE2 [PMID 27188386]; XBP1 [PMID 27188386]; XCR1 [PMID 27188386]; XIAP [PMID 27188386]; XIST [PMID 27188386]; XK [PMID 27188386]; XKR4 [PMID 27188386]; XKRX [PMID 27188386]; XPNPEP3 [PMID 27188386]; XYLT1 [PMID 27188386]; YAP1 [PMID 27188386].
NOG controls expression of YARS1 [PMID 27188386]; YBEY [PMID 27188386]; YBX3 [PMID 27188386]; YEATS4 [PMID 27188386]; YIPF6 [PMID 27188386]; YKT6 [PMID 27188386]; YLPM1 [PMID 27188386]; YPEL1 [PMID 27188386]; YPEL2 [PMID 27188386]; YWHAE [PMID 27188386]; ZBBX [PMID 27188386]; ZBED3 [PMID 27188386]; ZBED6 [PMID 27188386]; ZBTB1 [PMID 27188386]; ZBTB10 [PMID 27188386]; ZBTB16 [PMID 27188386]; ZBTB20 [PMID 27188386]; ZBTB21 [PMID 27188386]; ZBTB22 [PMID 27188386]; ZBTB24 [PMID 27188386]; ZBTB26 [PMID 27188386]; ZBTB3 [PMID 27188386]; ZBTB39 [PMID 27188386]; ZBTB4 [PMID 27188386]; ZBTB44 [PMID 27188386].
NOG controls expression of ZBTB46 [PMID 27188386]; ZBTB47 [PMID 27188386]; ZBTB6 [PMID 27188386]; ZBTB8B [PMID 27188386]; ZC3H10 [PMID 27188386]; ZC3H12B [PMID 27188386]; ZC3H12C [PMID 27188386]; ZC3H13 [PMID 27188386]; ZC3H6 [PMID 27188386]; ZC3HAV1 [PMID 27188386]; ZC3HAV1L [PMID 27188386]; ZCCHC17 [PMID 27188386]; ZCCHC18 [PMID 27188386]; ZCCHC24 [PMID 27188386]; ZCCHC7 [PMID 27188386]; ZDBF2 [PMID 27188386]; ZDHHC13 [PMID 27188386]; ZDHHC2 [PMID 27188386]; ZDHHC21 [PMID 27188386]; ZDHHC23 [PMID 27188386]; ZDHHC8BP [PMID 27188386]; ZDHHC9 [PMID 27188386]; ZEB1 [PMID 27188386]; ZEB1-AS1 [PMID 27188386]; ZEB2 [PMID 27188386].
NOG controls expression of ZFAND5 [PMID 27188386]; ZFAS1 [PMID 27188386]; ZFHX3 [PMID 27188386]; ZFHX4 [PMID 27188386]; ZFHX4-AS1 [PMID 27188386]; ZFP1 [PMID 27188386]; ZFP14 [PMID 27188386]; ZFP2 [PMID 27188386]; ZFP28 [PMID 27188386]; ZFP3 [PMID 27188386]; ZFP30 [PMID 27188386]; ZFP36 [PMID 27188386]; ZFP36L2 [PMID 27188386]; ZFP37 [PMID 27188386]; ZFP41 [PMID 27188386]; ZFP42 [PMID 27188386]; ZFP69B [PMID 27188386]; ZFP82 [PMID 27188386]; ZFP90 [PMID 27188386]; ZFPM2 [PMID 27188386]; ZFR [PMID 27188386]; ZFR2 [PMID 27188386]; ZFYVE16 [PMID 27188386]; ZGRF1 [PMID 27188386]; ZHX1 [PMID 27188386].
NOG controls expression of ZHX2 [PMID 27188386]; ZIC1 [PMID 27188386]; ZIC2 [PMID 27188386]; ZIC3 [PMID 27188386]; ZIC5 [PMID 27188386]; ZIK1 [PMID 27188386]; ZKSCAN1 [PMID 27188386]; ZKSCAN3 [PMID 27188386]; ZKSCAN5 [PMID 27188386]; ZMAT1 [PMID 27188386]; ZMAT3 [PMID 27188386]; ZMAT4 [PMID 27188386]; ZMIZ1 [PMID 27188386]; ZMYM2 [PMID 27188386]; ZMYM3 [PMID 27188386]; ZMYM5 [PMID 27188386]; ZMYM6 [PMID 27188386]; ZMYND11 [PMID 27188386]; ZNF10 [PMID 27188386]; ZNF101 [PMID 27188386]; ZNF124 [PMID 27188386]; ZNF141 [PMID 27188386]; ZNF146 [PMID 27188386]; ZNF148 [PMID 27188386]; ZNF160 [PMID 27188386].
NOG controls expression of ZNF165 [PMID 27188386]; ZNF174 [PMID 27188386]; ZNF177 [PMID 27188386]; ZNF18 [PMID 27188386]; ZNF197 [PMID 27188386]; ZNF204P [PMID 27188386]; ZNF207 [PMID 27188386]; ZNF214 [PMID 27188386]; ZNF217 [PMID 27188386]; ZNF219 [PMID 27188386]; ZNF22 [PMID 27188386]; ZNF22-AS1 [PMID 27188386]; ZNF223 [PMID 27188386]; ZNF224 [PMID 27188386]; ZNF226 [PMID 27188386]; ZNF233 [PMID 27188386]; ZNF235 [PMID 27188386]; ZNF236 [PMID 27188386]; ZNF253 [PMID 27188386]; ZNF254 [PMID 27188386]; ZNF256 [PMID 27188386]; ZNF260 [PMID 27188386]; ZNF271P [PMID 27188386]; ZNF280A [PMID 27188386]; ZNF280B [PMID 27188386].
NOG controls expression of ZNF280C [PMID 27188386]; ZNF286A [PMID 27188386]; ZNF287 [PMID 27188386]; ZNF296 [PMID 27188386]; ZNF321P [PMID 27188386]; ZNF33A [PMID 27188386]; ZNF341 [PMID 27188386]; ZNF346 [PMID 27188386]; ZNF362 [PMID 27188386]; ZNF37BP [PMID 27188386]; ZNF382 [PMID 27188386]; ZNF385B [PMID 27188386]; ZNF385C [PMID 27188386]; ZNF385D [PMID 27188386]; ZNF391 [PMID 27188386]; ZNF395 [PMID 27188386]; ZNF396 [PMID 27188386]; ZNF397 [PMID 27188386]; ZNF415 [PMID 27188386]; ZNF416 [PMID 27188386]; ZNF418 [PMID 27188386]; ZNF423 [PMID 27188386]; ZNF428 [PMID 27188386]; ZNF43 [PMID 27188386]; ZNF436 [PMID 27188386].
NOG controls expression of ZNF436-AS1 [PMID 27188386]; ZNF439 [PMID 27188386]; ZNF44 [PMID 27188386]; ZNF441 [PMID 27188386]; ZNF462 [PMID 27188386]; ZNF467 [PMID 27188386]; ZNF470 [PMID 27188386]; ZNF483 [PMID 27188386]; ZNF485 [PMID 27188386]; ZNF488 [PMID 27188386]; ZNF493 [PMID 27188386]; ZNF500 [PMID 27188386]; ZNF501 [PMID 27188386]; ZNF503 [PMID 27188386]; ZNF503-AS2 [PMID 27188386]; ZNF510 [PMID 27188386]; ZNF512 [PMID 27188386]; ZNF513 [PMID 27188386]; ZNF514 [PMID 27188386]; ZNF518A [PMID 27188386]; ZNF518B [PMID 27188386]; ZNF519 [PMID 27188386]; ZNF521 [PMID 27188386]; ZNF529 [PMID 27188386]; ZNF532 [PMID 27188386].
NOG controls expression of ZNF540 [PMID 27188386]; ZNF547 [PMID 27188386]; ZNF551 [PMID 27188386]; ZNF555 [PMID 27188386]; ZNF561 [PMID 27188386]; ZNF564 [PMID 27188386]; ZNF567 [PMID 27188386]; ZNF569 [PMID 27188386]; ZNF57 [PMID 27188386]; ZNF570 [PMID 27188386]; ZNF573 [PMID 27188386]; ZNF579 [PMID 27188386]; ZNF589 [PMID 27188386]; ZNF599 [PMID 27188386]; ZNF600 [PMID 27188386]; ZNF605 [PMID 27188386]; ZNF606 [PMID 27188386]; ZNF608 [PMID 27188386]; ZNF610 [PMID 27188386]; ZNF616 [PMID 27188386]; ZNF618 [PMID 27188386]; ZNF621 [PMID 27188386]; ZNF625 [PMID 27188386]; ZNF628 [PMID 27188386]; ZNF638 [PMID 27188386].
NOG controls expression of ZNF649 [PMID 27188386]; ZNF652 [PMID 27188386]; ZNF653 [PMID 27188386]; ZNF655 [PMID 27188386]; ZNF658 [PMID 27188386]; ZNF660 [PMID 27188386]; ZNF664 [PMID 27188386]; ZNF674-AS1 [PMID 27188386]; ZNF678 [PMID 27188386]; ZNF695 [PMID 27188386]; ZNF703 [PMID 27188386]; ZNF704 [PMID 27188386]; ZNF706 [PMID 27188386]; ZNF709 [PMID 27188386]; ZNF710 [PMID 27188386]; ZNF717 [PMID 27188386]; ZNF718 [PMID 27188386]; ZNF738 [PMID 27188386]; ZNF74 [PMID 27188386]; ZNF740 [PMID 27188386]; ZNF747 [PMID 27188386]; ZNF749 [PMID 27188386]; ZNF750 [PMID 27188386]; ZNF763 [PMID 27188386]; ZNF766 [PMID 27188386].
NOG controls expression of ZNF77 [PMID 27188386]; ZNF775 [PMID 27188386]; ZNF776 [PMID 27188386]; ZNF780A [PMID 27188386]; ZNF784 [PMID 27188386]; ZNF785 [PMID 27188386]; ZNF788P [PMID 27188386]; ZNF789 [PMID 27188386]; ZNF804A [PMID 27188386]; ZNF805 [PMID 27188386]; ZNF814 [PMID 27188386]; ZNF826P [PMID 27188386]; ZNF827 [PMID 27188386]; ZNF83 [PMID 27188386]; ZNF837 [PMID 27188386]; ZNF84 [PMID 27188386]; ZNF850 [PMID 27188386]; ZNF853 [PMID 27188386]; ZNF862 [PMID 27188386]; ZNF880 [PMID 27188386]; ZNF883 [PMID 27188386]; ZNF891 [PMID 27188386]; ZNF93 [PMID 27188386]; ZNG1A [PMID 27188386]; ZNRF3 [PMID 27188386].
NOG controls expression of ZPLD1 [PMID 27188386]; ZRANB2 [PMID 27188386]; ZRANB3 [PMID 27188386]; ZSCAN10 [PMID 27188386]; ZSCAN12 [PMID 27188386]; ZSCAN16 [PMID 27188386]; ZSCAN16-AS1 [PMID 27188386]; ZSCAN18 [PMID 27188386]; ZSCAN20 [PMID 27188386]; ZSCAN23 [PMID 27188386]; ZSCAN26 [PMID 27188386]; ZSCAN30 [PMID 27188386]; ZSCAN31 [PMID 27188386]; ZSCAN9 [PMID 27188386]; ZSWIM5 [PMID 27188386]; ZXDC [PMID 27188386]; ZYG11A [PMID 27188386].
NOG controls production of progesterone [PMID 20639315].
NOG has its expression controlled by ESR2; PON1 [PMID 21673326]; TGFB1 [PMID 30165855].
NOG is affected by 17beta-estradiol [PMID 20404318, 21795739, 30165855]; 2-palmitoylglycerol [PMID 37199045]; BKM120 [PMID 36139627]; Copper [PMID 20971185]; N(alpha)-methyl-L-tryptophan [PMID 31054353]; S-(1,2-dichlorovinyl)-L-cysteine [PMID 35811015]; acrylamide [PMID 32763439]; all-trans-retinoic acid [PMID 31600526, 33167477]; aristolochic acid A [PMID 33212167]; belinostat [PMID 26272509]; benzo[a]pyrene [PMID 22316170, 27901495]; bisphenol A [PMID 27685785, 32365465]; bisphenol F [PMID 33476716]; butanal [PMID 26079696]; cisplatin [PMID 27392435]; dioxygen [PMID 24236059, 26516004]; dorsomorphin [PMID 27188386]; entinostat [PMID 26272509]; iron dichloride [PMID 35984750]; lead(0) [PMID 28903495]; lipopolysaccharide [PMID 35811015]; nickel atom [PMID 25583101]; panobinostat [PMID 26272509, 27188386]; phenylmercury acetate [PMID 26272509, 27188386]; progesterone [PMID 21795739].
NOG is affected by sodium arsenite [PMID 29301061]; sotorasib [PMID 36139627]; sulforaphane [PMID 26833863]; thimerosal [PMID 27188386]; trametinib [PMID 36139627]; trichostatin A [PMID 24935251, 26272509, 27188386]; triclosan [PMID 30510588]; valproic acid [PMID 23179753, 24383497, 25979313, 26272509, 27188386, 29154799]; vorinostat [PMID 26272509, 27188386].